1 2 Propanediol Catabolism in Salmonella pan-reactome
Subsystem of iYS1720, a genome-scale metabolic model of Salmonella pan-reactome. It holds 4 reactions and 7 genes.

- (R)-Propane-1,2-diol -> H2O + Propanal in the cytosol. R Propane 1 2 diol dehydratase, encoded by PduC [STM2040] and PduD [STM2041] and PduE [STM2042] and PduG [STM2043] and PduH [STM2044]. MetaNetX MNXR94682.
- H+ + NADH + Propanal <-> NAD+ + 1-Propanol in the cytosol. Alcohol dehydrogenase Propanal (EC 1.1.1.202, 1.1.1.21, 1.1.1.2, 1.1.1.1, 1.1.1.51), encoded by PduQ [STM2052]. KEGG R02377; MetaNetX MNXR95727.
- CoA + NAD+ + Propanal <-> H+ + NADH + Propanoyl-CoA in the cytosol. Methylmalonate-semialdehyde dehydrogenase (propanol) (EC 1.2.1.87), encoded by PduP [STM2051]. Rhea 36028, 36027; KEGG R09097; MetaNetX MNXR101664.
- (S)-Propane-1,2-diol -> H2O + Propanal in the cytosol. Propanediol dehydratase (EC 4.2.1.28), encoded by PduC [STM2040] and PduD [STM2041] and PduE [STM2042] and PduG [STM2043] and PduH [STM2044]. MetaNetX MNXR103104.

Genes: PduC, PduD, PduE, PduG, PduH, PduQ, PduP